Two mechanisms to transmit the signal from the cytoplasm to the nucleus in the ERK5 pathway
MAPK signalling: ERK5 versus ERK1/2. Satoko Nishimoto, et al. EMBO Rep. 2006 Aug;7(8):782-786. PMC1525153, Figure 1

Two mechanisms to transmit the signal from the cytoplasm to the nucleus in the ERK5 pathway. (A) ERK5 and (B) MEKK2 can translocate from the cytoplasm to the nucleus on stimulation. ERK, extracellular-signal-regulated kinase; MEKK,MAP/ERK kinase kinase.

Candidate Homo sapiens genes, from OCR of the figure and alias matching: MAP3K2, MAPK7, MAP3K1, MAP2K5
